Auxin biosynthesis in Azospirillum brasilense

Class: Plant hormone metabolism

Member: Indole-3-pyruvate decarboxylase, gene ipdC, UniProt P51852, EC 4.1.1.74
  indole-3-pyruvate + H(+) = indole-3-acetaldehyde + CO2 [RHEA:18017]
  Cofactors: a metal cation, thiamine diphosphate
